L-lysine:pyruvate aminotransferase
KEGG reaction R00453

Equation:
L-Lysine + Pyruvate <=> L-2-Aminoadipate 6-semialdehyde + L-Alanine

Compounds:
- Pyruvate (C00022, C3H4O3)
- L-Alanine (C00041, C3H7NO2)
- L-Lysine (C00047, C6H14N2O2)
- L-2-Aminoadipate 6-semialdehyde (C04076, C6H11NO3)

Substrate-product pairs:
- Pyruvate / L-Alanine (RC00008)
- L-Lysine / L-2-Aminoadipate 6-semialdehyde (RC00062)

Enzymes:
- lysine---pyruvate 6-transaminase (EC 2.6.1.71)

Cross-references:
- RHEA: 19396
